SLC8A1 (Homo sapiens): relations recorded in PathBank
These relations were computed from reaction records, so a cited paper may support only one of the underlying steps.

SLC8A1 catalyses a step that follows the step catalysed by SCN10A; SCN1B; SLC28A1; SLC28A2 [PMID 9435697]; SLC28A3; SLC29A1; SLC4A4 [PMID 1374913, 8021246, 9235899, 9651366, 10347222, 10362779 and 8 more].
SLC8A1 catalyses a step that precedes the step catalysed by ITPR1; SLC28A2 [PMID 9435697]; SLC28A3; SLC29A1; SLC4A4 [PMID 1374913, 8021246, 9235899, 9651366, 10347222, 10362779 and 12 more].